Target: FASN
Organism: Homo sapiens
Identifier: P49327
Protein name: Fatty acid synthase

Regulation collected from pathway and interaction resources:
MAP3K1 (Mitogen-activated protein kinase kinase kinase 1) acts on FASN [PhosphoPoint, SPIKE; PMID 14743216, 17145710]
MAP3K3 (Mitogen-activated protein kinase kinase kinase 3) acts on FASN [PhosphoPoint, SPIKE; PMID 14743216, 17145710]
AASDHPPT (L-aminoadipate-semialdehyde dehydrogenase-phosphopantetheinyl transferase) acts on FASN [HINT, Reactome; PMID 18022563]
ERBB2 (Receptor tyrosine-protein kinase erbB-2) activates FASN [SIGNOR; PMID 27692180]
HACD1 (Very-long-chain (3R)-3-hydroxyacyl-CoA dehydratase 1) activates FASN [SIGNOR; PMID 18554506]
HACD2 (Very-long-chain (3R)-3-hydroxyacyl-CoA dehydratase 2) activates FASN [SIGNOR; PMID 18554506]
HACD3 (Very-long-chain (3R)-3-hydroxyacyl-CoA dehydratase 3) activates FASN [SIGNOR; PMID 18554506]
HACD4 (Very-long-chain (3R)-3-hydroxyacyl-CoA dehydratase 4) activates FASN [SIGNOR; PMID 18554506]
HDAC3 (Histone deacetylase 3) activates FASN [SIGNOR; PMID 27758890]
KAT8 (Histone acetyltransferase KAT8) inhibits FASN [SIGNOR; PMID 27758890]
TRIM21 (E3 ubiquitin-protein ligase TRIM21) inhibits FASN [SIGNOR; PMID 27758890]
Signalling regulators without a cited paper, each activates FASN: PGR, TP63, TP73 [Wang]
Signalling regulators without a cited paper, each inhibits FASN: SREBF1 [Wang]
SREBF1 (Sterol regulatory element-binding protein 1) induces transcription of FASN [ARACNe-GTEx, DoRothEA-A, ENCODE-proximal, ExTRI, GEREDB, HOCOMOCO, JASPAR, KEGG, NTNU.Curated, ReMap, SIGNOR, TFactS, TRRUST, DoRothEA confidence A; PMID 10520861, 10585876, 11082286, 11110846, 11287605, 11443121, 11530940, 11790787, 11855808, 12177166, 12440974, 12897158, 15220339, 16308421, 16601238, 16834571, 16891625, 17197698, 17313375, 17449569, 17531980, 17956315, 18226595, 18281474, 18413311, 18420801, 18682402, 18774944, 19244231, 20067991, 20130133, 20371699, 20373869, 21447637, 22279139, 22331133, 23300015]
USF1 (Upstream stimulatory factor 1) induces transcription of FASN [ExTRI, GEREDB, IntAct, NTNU.Curated, RegNetwork, TFactS, TRED, DoRothEA confidence A; PMID 10103003, 10962028, 11583420, 12440974, 12897158, 17197698, 17313375, 19303849, 24511897, 7499393, 9334210, 9594578]
NR1H3 (Oxysterols receptor LXR-alpha) induces transcription of FASN [ExTRI, GEREDB, HOCOMOCO, IntAct, NTNU.Curated, ReMap, DoRothEA confidence B; PMID 11287605, 11790787, 17522048, 19378344, 19903962, 20005944, 22160584, 22183856, 22641099, 23499676, 24265317]
SP1 (Transcription factor Sp1) induces transcription of FASN [ExTRI, NTNU.Curated, RegNetwork, TRED, DoRothEA confidence D; PMID 10393239, 11368006, 12440974, 22331133, 9191200, 9261184, 9649770]
MLXIPL (Carbohydrate-responsive element-binding protein) induces transcription of FASN [ExTRI, NTNU.Curated; PMID 17716660, 20100709, 21453770, 22382520]
SP3 (Transcription factor Sp3) induces transcription of FASN [ExTRI, NTNU.Curated; PMID 10618488, 11368006, 12440974]
SREBF2 (Sterol regulatory element-binding protein 2) induces transcription of FASN [ARACNe-GTEx, ENCODE-proximal, HOCOMOCO, JASPAR, NTNU.Curated, ReMap, TFactS, DoRothEA confidence B; PMID 12177166, 16007182, 18413311]
FOXO1 (Forkhead box protein O1) induces transcription of FASN [ExTRI, GEREDB, NTNU.Curated; PMID 16997836, 24478438]
MYC (Myc proto-oncogene protein) induces transcription of FASN [DoRothEA-A, ENCODE-proximal, HTRI, HTRIdb, JASPAR, RegNetwork, TFactS, TRED, DoRothEA confidence A; PMID 12695333, 14519204]
TP53 (Cellular tumor antigen p53) represses transcription of FASN [HTRI, HTRIdb, TFactS, DoRothEA confidence D; PMID 12734185, 19861536]
TP63 (Tumor protein 63) represses transcription of FASN [ExTRI, HTRI, HTRIdb, NTNU.Curated, DoRothEA confidence D; PMID 16582625, 19861536]
TP73 (Tumor protein p73) induces transcription of FASN [ExTRI, HTRI, HTRIdb, NTNU.Curated, DoRothEA confidence D; PMID 16582625, 19861536]
CEBPA (CCAAT/enhancer-binding protein alpha) induces transcription of FASN [ARACNe-GTEx, GEREDB, PAZAR, RegNetwork, TRED, DoRothEA confidence A; PMID 15319454]
CREBZF (CREB/ATF bZIP transcription factor) induces transcription of FASN [NTNU.Curated; PMID 24265317]
ESR1 (Estrogen receptor) induces transcription of FASN [ExTRI, NTNU.Curated; PMID 23135268]
FOS (Protein c-Fos) induces transcription of FASN [ExTRI, NTNU.Curated, PAZAR, RegNetwork, TRED, DoRothEA confidence A; PMID 23135268]
FOSB+JUN complex induces transcription of FASN [ExTRI, NTNU.Curated; PMID 23135268]
FOSB+JUNB complex induces transcription of FASN [ExTRI, NTNU.Curated; PMID 23135268]
FOSB+JUND complex induces transcription of FASN [ExTRI, NTNU.Curated; PMID 23135268]
FOSL1+JUN complex induces transcription of FASN [ExTRI, NTNU.Curated; PMID 23135268]
FOSL1+JUNB complex induces transcription of FASN [ExTRI, NTNU.Curated; PMID 23135268]
FOSL1+JUND complex induces transcription of FASN [ExTRI, NTNU.Curated; PMID 23135268]
FOSL2+JUN complex induces transcription of FASN [ExTRI, NTNU.Curated; PMID 23135268]
FOSL2+JUNB complex induces transcription of FASN [ExTRI, NTNU.Curated; PMID 23135268]
FOSL2+JUND complex induces transcription of FASN [ExTRI, NTNU.Curated; PMID 23135268]
FOS+JUN complex induces transcription of FASN [ExTRI, NTNU.Curated; PMID 23135268]
FOS+JUNB complex induces transcription of FASN [ExTRI, NTNU.Curated; PMID 23135268]
FOS+JUND complex induces transcription of FASN [ExTRI, NTNU.Curated; PMID 23135268]
HIF1A (Hypoxia-inducible factor 1-alpha) induces transcription of FASN [NTNU.Curated; PMID 18281474]
HNF4A (Hepatocyte nuclear factor 4-alpha) induces transcription of FASN [NTNU.Curated, PAZAR, DoRothEA confidence D; PMID 16800817]
ID1 (DNA-binding protein inhibitor ID-1) induces transcription of FASN [ExTRI, NTNU.Curated; PMID 10585876]
JUN complex induces transcription of FASN [ExTRI, NTNU.Curated; PMID 23135268]
JUN (Transcription factor Jun) induces transcription of FASN [NTNU.Curated, RegNetwork, TRED, DoRothEA confidence D; PMID 23135268]
JUNB complex induces transcription of FASN [ExTRI, NTNU.Curated; PMID 23135268]
JUNB+JUND complex induces transcription of FASN [ExTRI, NTNU.Curated; PMID 23135268]
JUND complex induces transcription of FASN [ExTRI, NTNU.Curated; PMID 23135268]
JUN+JUNB complex induces transcription of FASN [ExTRI, NTNU.Curated; PMID 23135268]
JUN+JUND complex induces transcription of FASN [ExTRI, NTNU.Curated; PMID 23135268]
KLF5 (Krueppel-like factor 5) induces transcription of FASN [ExTRI, GEREDB, HOCOMOCO, NTNU.Curated, TRRUST, DoRothEA confidence A; PMID 18774944]
NR1H4 (Bile acid receptor) induces transcription of FASN [ExTRI, NTNU.Curated; PMID 16957179]
NR5A2 (Nuclear receptor subfamily 5 group A member 2) induces transcription of FASN [NTNU.Curated; PMID 17522048]
PKNOX1 (Homeobox protein PKNOX1) represses transcription of FASN [Pavlidis2021; PMID 24052111]
RORA (Nuclear receptor ROR-alpha) induces transcription of FASN [ExTRI, NTNU.Curated; PMID 22183856]
STAT5A (Signal transducer and activator of transcription 5A) represses transcription of FASN [NTNU.Curated; PMID 15983196]
USF2 (Upstream stimulatory factor 2) induces transcription of FASN [NTNU.Curated; PMID 9334210]
XBP1 (X-box-binding protein 1) induces transcription of FASN [NTNU.Curated; PMID 21447637]
ZBTB7A (Zinc finger and BTB domain-containing protein 7A) induces transcription of FASN [ExTRI, GEREDB, NTNU.Curated, ReMap, DoRothEA confidence D; PMID 18682402]
ZBTB7C (Zinc finger and BTB domain-containing protein 7C) induces transcription of FASN [ExTRI, NTNU.Curated; PMID 22331133]
Transcription factors without a cited paper, each regulates transcription of FASN: EGR1 [PAZAR, ReMap, RegNetwork, TRED, DoRothEA confidence A]; NR1H2 [IntAct, ReMap, DoRothEA confidence B]
hsa-miR-532-5p targets the mRNA of FASN [miRTarBase; PMID 25983556, 35499057]
hsa-miR-1-3p targets the mRNA of FASN [miRTarBase; PMID 24310399]
hsa-miR-10a-5p targets the mRNA of FASN [miRTarBase; PMID 33128541]
hsa-miR-193b-3p targets the mRNA of FASN [ncRDeathDB; PMID 25213330]
hsa-miR-193b-5p targets the mRNA of FASN [ncRDeathDB; PMID 25213330]
hsa-miR-195-5p targets the mRNA of FASN [miRTarBase; PMID 23162665]
hsa-miR-27a targets the mRNA of FASN [miRTarBase; PMID 32975270]
hsa-miR-424-5p targets the mRNA of FASN [miRTarBase; PMID 23599729]
hsa-miR-497 targets the mRNA of FASN [miRTarBase; PMID 34789312]
Small molecules without a cited paper, each acts on FASN: 36314 [CancerDrugsDB]
Binding partners, no direction known: EWSR1 [HPRD, SPIKE; PMID 16189514, 16713569]; FASN [HINT, HPRD; PMID 11248039, 15507492, 17618296, 19549604, 20132826, 25086508, 25301948, 26241692, 30803804, 37308485, 37348494]; NDRG1 [HPRD, SPIKE; PMID 17220478, 17145710]

Intercellular roles and location: intracellular, receptor
SIGNOR pathways: Circadian clock